Organism: Escherichia coli
Category: Metabolite Pathway / Metabolic

## Reactions and transport
1. D-Sedoheptulose 7-phosphate => D-glycero-D-manno-heptose 7-phosphate; enzyme: D-sedoheptulose 7-phosphate isomerase (LPCAT4); EC 2.3.1.23
2. D-glycero-D-manno-heptose 7-phosphate + Adenosine triphosphate => Adenosine diphosphate + Hydrogen Ion + D-glycero-β-D-manno-heptose 1,7-bisphosphate; enzyme: fused heptose 7-phosphate kinase/heptose 1-phosphate adenyltransferase (hldE); EC 2.7.1.167
3. Water + D-glycero-β-D-manno-heptose 1,7-bisphosphate => D-glycero-β-D-manno-heptose 1-phosphate + Phosphate; enzyme: D,D-heptose 1,7-bisphosphate phosphatase (gmhB); EC 3.1.3.82
4. D-glycero-β-D-manno-heptose 1-phosphate + Hydrogen Ion + Adenosine triphosphate => ADP-D-Glycero-D-manno-heptose + diphosphate; enzyme: fused heptose 7-phosphate kinase/heptose 1-phosphate adenyltransferase (hldE)
5. ADP-D-Glycero-D-manno-heptose => ADP-L-glycero-β-D-manno-heptose; enzyme: ADP-L-glycero-D-mannoheptose-6-epimerase (rfaD); EC 5.1.3.20

## Linked pathways
Lipopolysaccharide Biosynthesis (SMP0000851) via ADP-L-glycero-β-D-manno-heptose; Pentose Phosphate (SMP0121065) via D-Sedoheptulose 7-phosphate

## Proteins
D,D-heptose 1,7-bisphosphate phosphatase (gmhB, P63228); Lysophospholipid acyltransferase LPCAT4 (LPCAT4, Q643R3); fused heptose 7-phosphate kinase/heptose 1-phosphate adenyltransferase (hldE, P76658); ADP-L-glycero-D-mannoheptose-6-epimerase (rfaD, P67910)

## Metabolites
ADP-D-Glycero-D-manno-heptose; ADP-L-glycero-β-D-manno-heptose; Adenosine diphosphate; Adenosine triphosphate; D-Sedoheptulose 7-phosphate; D-glycero-D-manno-heptose 7-phosphate; D-glycero-β-D-manno-heptose 1,7-bisphosphate; D-glycero-β-D-manno-heptose 1-phosphate; Hydrogen Ion; Phosphate; Water; diphosphate

## Description
ADP-L-glycero-β-D-manno-heptose is a precursor for the inner core lipopolysaccharide (LPS), which is the outer membrane of Gram-negative bacteria. LPS is consisted of lipid A, a core oligosaccharide, and an O-specific polysaccharide (O antigen). This biosynthesis pathway starts with catalyzation of D-sedoheptulose 7-phosphate that produced from pentose phosphate pathway to form D-glycero-D-manno-heptose 7-phosphate by lysophospholipid acyltransferase. D-glycero-D-manno-heptose 7-phosphate later undergoes catalyze to form D-glycero-β-D-manno-heptose 1,7-bisphosphate by fused heptose 7-phosphate kinase (also known as heptose 1-phosphate adenyltransferase) that powered by ATP. D-glycero-β-D-manno-heptose 1,7-bisphosphate will go through hydrolysis by D,D-heptose 1,7-bisphosphate phosphatase to form D-glycero-β-D-manno-heptose 1-phosphate and a phosphate. D-glycero-β-D-manno-heptose 1-phosphate will form ADP-D-Glycero-D-manno-heptose and diphosphate, and eventually ADP-D-Glycero-D-manno-heptose will be biotransformed to ADP-L-glycero-β-D-manno-heptose as the end product of this pathway by ADP-L-glycero-D-mannoheptose-6-epimerase.

## References
PMID 11751812, PMID 16243729, PMID 14702039, PMID 15489334, PMID 10629197, PMID 9278503, PMID 16738553, PMID 2198271, PMID 1861974

Pathway: ADP-L-glycero-beta-D-manno-heptose Biosynthesis (SMP0002107, PW002095)